Automatic matches of the figure's words to Homo sapiens gene names (unchecked): PGLS, G6PD, HK2, HK1, HK3, C5, C6, PGD, C3, C7, C9, C2, GPI, RPE, RPIA, PFKL, TALDO1, PFKP, FASN, PFKM, ALDOA, TKT, TPI1, GAPDH, PGK1, PGK2, PGM2, PGM1, ENO2, PSAT1, ENO1, ENO3, PSPH, SHMT1, SDS, SHMT2, SDSL, LDHC, LDHD, LDHA, SLC25A1, LDHB, DLD, DLAT, PDHA1, PDHB, PDC, MDH1, ACO2, IDH2, PDP1, ME1, MDH2, PDP2, FH, OGDH, PDK1, PDK2, SDHB, SDHC, SDHD, PDK3, PDK4, HIF1A, CCND1, KEAP1, CUL3, NF2, WWC1, SAV1, LATS1, LATS2
Automatic matches of the figure's words to Mus musculus gene names (unchecked): Pgls, Hk2, Hk1, Hk3, C6, Pgd, C3, C7, C9, C2, Rpe, Rpia, Pfkl, Taldo1, Pfkp, Fasn, Acc, Pfkm, Aldoa, Tkt, Tpi1, Gapdh, Pgk1, Pgk2, Pgm2, Eno2, Psat1, Eno1, Eno3, Psph, Shmt1, Sds, Shmt2, Sdsl, Ldhc, Ldhd, Ldha, Slc25a1, Ldhb, Dld, Dlat, Pdha1, Pdhb, Pdc, Mdh1, Aco2, Idh2, Pdp1, Mdh2, Pdp2, fh, Ogdh, Pdk1, Pdk2, Sdhb, Sdhc, Sdhd, Pdk3, Pdk4, Hif1a, Ccnd1, Keap1, Cul3, Nf2, Wwc1, Sav1, Lats1, Lats2

Caption: Differentially active pathways across pan-urologic genomic subtypes. a Across the genomic subtypes, heat map represents differential aggregate expression of mRNAs associated with metabolism pathways, along with expression of metabolism-related proteins (using values normalized within cancer type; gray, no data; GNG, gluconeogenesis). Pathway diagram represents core metabolic pathways, with differential expression patterns comparing tumors in groups c5, c8, or TGCT.c9 (subset c9 of TGCT type) with tumors in groups RCC.c6 (c6 of KIRC or KICH type), c1, or TGCT.c4, respectively (red, significantly higher in c5/c8/TGCT.c9). b Across the genomic subtypes, heat map represents differential aggregate expression of mRNAs associated with hypoxia, EMT, MAPK, NRF2-ARE, and cyclin D1 pathways, along with a proteomic MAPK signature (using values normalized within cancer type). Pathway diagrams represent relationships between the above pathways–, , , with differential expression patterns comparing tumors in groups c5, c8, or c9 with tumors in groups c7, c1, or c2, respectively (red, significantly higher in c5/c8/c9). c Across the genomic subtypes, heat map represents differential mRNA and protein features involved with Hippo pathway. Pathway diagrams represent differential expression patterns comparing tumors in groups c2, c4, or c5 with tumors in groups c9, c9, or c6, respectively (red, significantly higher in c2/c4/c5). See also Supplementary Fig.
Paper: Pan-urologic cancer genomic subtypes that transcend tissue of origin. Fengju Chen, et al. Nat Commun. 2017;8:199. PMC5543131, F5
Pathway figure: Differentially active pathways across pan-urologic genomic subtypes
